Sugar Degradation

ModelSEED biochemistry holds 263 reactions in this class.

Broader classes: Carbohydrate Degradation; Degradation/Utilization/Assimilation

Narrower classes: Acetaldehyde Biosynthesis; D-arabinose Degradation; Entner-Duodoroff Pathways; Galactose Degradation; L-arabinose Degradation; L-rhamnose Degradation; Lactose Degradation; N-Acetylneuraminate and N-Acetylmannosamine Degradation; Sucrose Degradation; Trehalose Degradation; Xylose Degradation

Pathways whose reactions all fall in this class (93):
- 2'-deoxy-α-D-ribose 1-phosphate degradation (3 reactions)
- 2-O-α-mannosyl-D-glycerate degradation (2 reactions)
- 3,6-anhydro-α-L-galactopyranose degradation (7 reactions)
- acetaldehyde biosynthesis I (1 reactions)
- acetaldehyde biosynthesis II (1 reactions)
- Bifidobacterium shunt (20 reactions)
- chitobiose degradation (2 reactions)
- D-allose degradation (3 reactions)
- D-arabinose degradation I (5 reactions)
- D-arabinose degradation II (3 reactions)
- D-arabinose degradation III (6 reactions)
- D-arabitol degradation (2 reactions)
- D-galactosamine and N-acetyl-D-galactosamine degradation (3 reactions)
- D-galactose degradation I (Leloir pathway) (11 reactions)
- D-galactose degradation II (3 reactions)
- D-galactose degradation IV (5 reactions)
- D-galactose degradation V (Leloir pathway) (11 reactions)
- D-galactose detoxification (6 reactions)
- D-mannose degradation (1 reactions)
- D-sorbitol biosynthesis I (3 reactions)
- D-sorbitol degradation II (2 reactions)
- D-xylose degradation I (5 reactions)
- D-xylose degradation II (2 reactions)
- D-xylose degradation III (6 reactions)
- D-xylose degradation IV (7 reactions)
- D-xylose degradation V (6 reactions)
- Entner-Doudoroff pathway I (11 reactions)
- Entner-Doudoroff pathway II (non-phosphorylative) (14 reactions)
- Entner-Doudoroff pathway III (semi-phosphorylative) (12 reactions)
- Entner-Doudoroff shunt (2 reactions)
- ethanol degradation I (2 reactions)
- extended VTC2 cycle (3 reactions)
- fructose degradation (2 reactions)
- fucose degradation (4 reactions)
- glucose and glucose-1-phosphate degradation (12 reactions)
- glucose degradation (oxidative) (11 reactions)
- glycolysis I (from glucose 6-phosphate) (15 reactions)
- glycolysis II (from fructose 6-phosphate) (12 reactions)
- glycolysis III (from glucose) (14 reactions)
- homolactic fermentation (15 reactions)
- kojibiose degradation (3 reactions)
- L-arabinose degradation I (5 reactions)
- L-arabinose degradation II (5 reactions)
- L-arabinose degradation III (16 reactions)
- L-arabinose degradation IV (16 reactions)
- L-galactose degradation (1 reactions)
- L-glucose degradation (7 reactions)
- L-lyxose degradation (4 reactions)
- L-rhamnose degradation I (6 reactions)
- L-rhamnose degradation II (10 reactions)
- L-rhamnose degradation III (9 reactions)
- L-sorbose degradation (4 reactions)
- lactose and galactose degradation I (5 reactions)
- lactose degradation II (5 reactions)
- lactose degradation III (2 reactions)
- laminaribiose degradation (2 reactions)
- maltose degradation (2 reactions)
- mannitol biosynthesis (1 reactions)
- mannitol degradation II (5 reactions)
- melibiose degradation (2 reactions)
- N-acetyl-D-galactosamine degradation (4 reactions)
- N-acetylneuraminate and N-acetylmannosamine degradation I (4 reactions)
- N-acetylneuraminate and N-acetylmannosamine degradation II (1 reactions)
- pentose phosphate pathway (10 reactions)
- pentose phosphate pathway (non-oxidative branch) (6 reactions)
- pentose phosphate pathway (oxidative branch) I (4 reactions)
- pentose phosphate pathway (partial) (3 reactions)
- pyruvate fermentation to ethanol II (2 reactions)
- pyruvate fermentation to ethanol III (4 reactions)
- pyruvate fermentation to lactate (1 reactions)
- ribitol degradation (2 reactions)
- ribose phosphorylation (4 reactions)
- stachyose degradation (13 reactions)
- sucrose degradation I (sucrose phosphotransferase) (4 reactions)
- sucrose degradation II (sucrose synthase) (10 reactions)
- sucrose degradation III (sucrose invertase) (8 reactions)
- sucrose degradation IV (sucrose phosphorylase) (7 reactions)
- sucrose degradation V (sucrose α-glucosidase) (6 reactions)
- sucrose degradation VII (sucrose 3-dehydrogenase) (6 reactions)
- superpathway of anaerobic sucrose degradation (25 reactions)
- superpathway of glucose and xylose degradation (23 reactions)
- superpathway of glycolysis and the Entner-Doudoroff pathway (20 reactions)
- superpathway of pentose and pentitol degradation (59 reactions)
- trehalose degradation I (low osmolarity) (4 reactions)
- trehalose degradation II (cytosolic) (3 reactions)
- trehalose degradation III (2 reactions)
- trehalose degradation IV (5 reactions)
- trehalose degradation V (6 reactions)
- trehalose degradation VI (periplasmic) (3 reactions)
- UDP-α-D-galactose biosynthesis (3 reactions)
- UDP-α-D-glucose biosynthesis I (4 reactions)
- VTC2 cycle (2 reactions)
- xylitol degradation (2 reactions)